(2E,6E)-farnesyl diphosphate = dauca-4,7-diene + diphosphate
Rhea reaction RHEA:65072

Left side:
- (2E,6E)-farnesyl diphosphate [2-trans,6-trans-farnesyl diphosphate(3−)]: CHEBI:175763; formula C15H25O7P2, charge -3; SMILES CC(C)=CCC/C(C)=C/CC/C(C)=C/COP(=O)([O-])OP(=O)([O-])[O-]
Right side:
- dauca-4,7-diene: CHEBI:155906; formula C15H24, charge 0; SMILES CC1=CC[C@@H]2C(=C(C)C)CC[C@@]2(C)CC1
- diphosphate [diphosphate(3−)]: CHEBI:33019; formula HO7P2, charge -3; SMILES O=P([O-])([O-])OP(=O)([O-])O
Reaction SMILES (left to right): CC(C)=CCC/C(C)=C/CC/C(C)=C/COP(=O)([O-])OP(=O)([O-])[O-]>>[H][C@]12CC=C(C)CC[C@]1(C)CCC2=C(C)C.O=P([O-])([O-])OP(=O)([O-])O
Status: approved, chemically balanced.

Enzymes curated in Swiss-Prot (1 proteins, 1 organisms):
- Aspergillus aculeatus (strain ATCC 16872 / CBS 172.66 / WB 5094): aneC, Terpene cyclase aneC (A0A1L9WUI2; physiological direction left-to-right; experimental; PMID:31618514)

Literature: PMID:31618514
